# splicing factor 3B subunit 5
KEGG ortholog K12832
Symbol: SF3B5, SF3B10

Pathways
- Spliceosome (map03040)

Functional classification
- KEGG Orthology (KO) > Brite Hierarchies > Protein families: genetic information processing > Spliceosome
- Spliceosome > Complex A > U2 snRNP components > U2 snRNP specific factors
- Spliceosome > Complex B > U2 snRNP components > U2 snRNP specific factors
- Spliceosome > Complex C > U2 snRNP components > U2 SnRNP specific factors

Genes in model organisms
- Homo sapiens (human): SF3B5
- Mus musculus (house mouse): Sf3b5
- Drosophila melanogaster (fruit fly): Sf3b5
- Saccharomyces cerevisiae (budding yeast): YSF3
- Arabidopsis thaliana (thale cress): AT3G23325, AT4G14342
- Rattus norvegicus (rat): Sf3b5
- Danio rerio (zebrafish): sf3b5
- Schizosaccharomyces pombe (fission yeast): sap10
- Oryza sativa japonica (Japanese rice): 4345702, 9272211

References
- Wang Q et al. Interactions of the yeast SF3b splicing factor. Mol Cell Biol 25:10745-54 (2005) doi:10.1128/MCB.25.24.10745-10754.2005
